microRNA: hsa-miR-1249-3p
Species: Homo sapiens
Database: miRTarBase
Content: experimentally tested microRNA to target interactions; genes are those of the organism named

Repressed targets with strong evidence (1):
- PTCH1 (patched 1): ChIP-seq, Luciferase reporter assay, Next Generation Sequencing (NGS), qRT-PCR, Western blot; PMID 28365245

Weak evidence from CLASH, PMID 23622248 (2):
- LTBP3 (latent transforming growth factor beta binding protein 3)
- RBMS1 (RNA binding motif single stranded interacting protein 1)

Weak evidence from HITS-CLIP, PMID 19536157 (2):
MSR1 KLF13

Weak evidence from HITS-CLIP, PMID 23824327 (3):
ABCA12, PAN2, PRLR

Weak evidence from PAR-CLIP, PMID 24398324 (1):
- PLCG2 (phospholipase C gamma 2)

Weak evidence from PAR-CLIP, PMID 27292025 (1):
RAB22A
